baicalein degradation (hydrogen peroxide detoxification)

Source: MetaCyc pathway diagram

Processes:
1. H2O + baicalin => D-glucopyranuronate + baicalein
   catalysed by: baicalin-β-D-glucuronidase; baicalin β-D-glucuronidase (inhibited by Fe3+)
2. baicalein + hydrogen peroxide => 2 H2O + 6,7-dehydrobaicalein
   catalysed by: flavonoid peroxidase 2; flavonoid peroxidase 3; flavonoid peroxidase 1

Identifier: PWY-7214
